Organism: Symbiobacterium thermophilum (strain DSM 24528 / JCM 14929 / IAM 14863 / T)

Sub-pathway: L-tryptophan from chorismate
Step 2 of 5: Anthranilate phosphoribosyltransferase, gene trpD (STH1409), UniProt Q67PJ9, EC 2.4.2.18
  N-(5-phospho-beta-D-ribosyl)anthranilate + diphosphate = 5-phospho-alpha-D-ribose 1-diphosphate + anthranilate [RHEA:11768]
  Cofactors: Mg(2+)
  Function: Catalyzes the transfer of the phosphoribosyl group of 5-phosphorylribose-1-pyrophosphate (PRPP) to anthranilate to yield N-(5'-phosphoribosyl)-anthranilate (PRA).
  Evidence for the pathway: by sequence model
Step 3 of 5: N-(5'-phosphoribosyl)anthranilate isomerase, gene trpF (STH1413), UniProt Q67PJ5, EC 5.3.1.24
  N-(5-phospho-beta-D-ribosyl)anthranilate = 1-(2-carboxyphenylamino)-1-deoxy-D-ribulose 5-phosphate [RHEA:21540]
  Evidence for the pathway: by sequence model
Step 5 of 5: Tryptophan synthase alpha chain, gene trpA (STH1415), UniProt Q67PJ3, EC 4.2.1.20
  (1S,2R)-1-C-(indol-3-yl)glycerol 3-phosphate + L-serine = D-glyceraldehyde 3-phosphate + L-tryptophan + H2O [RHEA:10532]
  Function: The alpha subunit is responsible for the aldol cleavage of indoleglycerol phosphate to indole and glyceraldehyde 3-phosphate.
  Evidence for the pathway: by sequence model

Pathway: L-tryptophan biosynthesis (amino-acid biosynthesis) in Symbiobacterium thermophilum (strain DSM 24528 / JCM 14929 / IAM 14863 / T).
